# EII-Glc

Organism: Bacillus subtilis
Source: iPTMnet
Note: the organism is that of the substrates

Substrates (phosphorylation sites) (1):
- glcT (transcriptional antiterminator (BglG family)): H104 (UniProt); H163 (UniProt); PMID 14527945
